# hsa-miR-548am-3p

Organism: Mus musculus
Source: miRTarBase
Content: experimentally tested microRNA to target interactions; genes are those of the organism named

Weak evidence from HITS-CLIP聽, PMID 24038734 (1):
H6pd
